Organism: Escherichia coli K-12
EC: 6.2.1.26
Copies in the complex: 4

## Reactions catalysed
2-succinylbenzoate + Coenzyme A + Adenosine triphosphate => 2-Succinylbenzoyl-CoA + Pyrophosphate + Adenosine monophosphate

## Function
Involved in catalytic activity. Converts 2-succinylbenzoate (OSB) to 2-succinylbenzoyl- CoA (OSB-CoA).

Enzyme or complex: o-succinylbenzoate-CoA ligase (2-succinylbenzoate--CoA ligase, menE, UniProt P37353)